Pathway: riboflavin biosynthesis
Organism: Micrococcus luteus (strain ATCC 4698 / DSM 20030 / JCM 1464 / CCM 169 / CCUG 5858 / IAM 1056 / NBRC 3333 / NCIMB 9278 / NCTC 2665 / VKM Ac-2230) (Micrococcus lysodeikticus)

Class: Cofactor biosynthesis

Sub-pathway: riboflavin from 2-hydroxy-3-oxobutyl phosphate and 5-amino-6-(D-ribitylamino)uracil
Step 1 of 2: 6,7-dimethyl-8-ribityllumazine synthase, gene ribH (Mlut_10880), UniProt C5CBJ8, EC 2.5.1.78
  (2S)-2-hydroxy-3-oxobutyl phosphate + 5-amino-6-(D-ribitylamino)uracil = 6,7-dimethyl-8-(1-D-ribityl)lumazine + phosphate + 2 H2O + H(+) [RHEA:26152]
  Evidence for the pathway: by sequence model
